CalO3, Flavin-dependent halogenase (MITE MITE0000005; uniprot Q8KND5, genpept AAM70353.1)

Organism: Micromonospora echinospora
Cluster: calicheamicin (MIBiG BGC0000033)
Cofactors: Flavin mononucleotide

Reaction 1: halogenation. Iodination of orsellenic acid derivate, assumed to be bound to coenzyme A co-factor
  COc1cc(O)cc(C)c1C(=O)SCCNC(=O)CCNC(=O)[C@H](O)C(C)(C)COP(=O)(O)OP(=O)(O)OC[C@H]1O[C@@H](n2cnc3c(N)ncnc32)[C@H](O)[C@@H]1OP(=O)(O)O => COc1cc(O)c(I)c(C)c1C(=O)SCCNC(=O)CCNC(=O)[C@H](O)C(C)(C)COP(=O)(O)OP(=O)(O)OC[C@H]1O[C@@H](n2cnc3c(N)ncnc32)[C@H](O)[C@@H]1OP(=O)(O)O (Substrate bound via thioester to coenzyme A) [intermediate]
  reaction SMARTS: [#6:1]-[#8:2]-[#6:3]1:[#6:10](-[#6:11](-[#16:13]-[#6:14]-[#6:15]-[#7:16]-[#6:17](-[#6:19]-[#6:20]-[#7:21]-[#6:22](-[#6@@:24](-[#6:26](-[#6:29]-[#8:30]-[#15:31](-[#8:34]-[#15:35](-[#8:38]-[#6:39]/[#6@@:40]2-[#6@@:55](\[#8:56]-[#15:57](-[#8:60])(-[#8:59])=[#8:58])-[#6@@:53](\[#8:54])-[#6@:42](/[#7:43]3:[#6:52]4:[#6:46](:[#6:47](:[#7:49]:[#6:50]:[#7:51]:4)-[#7:48]):[#7:45]:[#6:44]:3)-[#8:41]-2)(-[#8:37])=[#8:36])(-[#8:33])=[#8:32])(-[#6:28])-[#6:27])/[#8:25])=[#8:23])=[#8:18])=[#8:12]):[#6:8](-[#6:9]):[#6:7]:[#6:5](-[#8:6]):[#6:4]:1>>[#6:1]-[#8:2]-[#6:3]1:[#6:10](-[#6:11](-[#16:13]-[#6:14]-[#6:15]-[#7:16]-[#6:17](-[#6:19]-[#6:20]-[#7:21]-[#6:22](-[#6@@:24](-[#6:26](-[#6:29]-[#8:30]-[#15:31](-[#8:34]-[#15:35](-[#8:38]-[#6:39]/[#6@@:40]2-[#6@@:55](\[#8:56]-[#15:57](-[#8:59])(-[#8:60])=[#8:58])-[#6@@:53](\[#8:54])-[#6@:42](/[#7:43]3:[#6:52]4:[#6:46](:[#6:47](:[#7:49]:[#6:50]:[#7:51]:4)-[#7:48]):[#7:45]:[#6:44]:3)-[#8:41]-2)(-[#8:37])=[#8:36])(-[#8:33])=[#8:32])(-[#6:28])-[#6:27])/[#8:25])=[#8:23])=[#8:18])=[#8:12]):[#6:8](-[#6:9]):[#6:7](-I):[#6:5](-[#8:6]):[#6:4]:1
  evidence: Inference from genomic data and chemical structure; doi:10.1002/prot.22131
Reaction 2: halogenation. Iodination of orsellenic acid derivate, assumed to be bound to 4'-phosphopantetheine cofactor
  COc1cc(O)cc(C)c1C(=O)SCCNC(=O)CCNC(=O)[C@H](O)C(C)(C)COP(=O)(O)O => COc1cc(O)c(I)c(C)c1C(=O)SCCNC(=O)CCNC(=O)[C@H](O)C(C)(C)COP(=O)(O)O (Substrate bound via thioester to 4'-phosphopantetheine cofactor (acyl carrier protein prosthetic group).) [intermediate]
  reaction SMARTS: [#6:1]-[#8:2]-[#6:3]1:[#6:10](-[#6:11](-[#16:13]-[#6:14]-[#6:15]-[#7:16]-[#6:17](-[#6:19]-[#6:20]-[#7:21]-[#6:22](-[#6@@:24](-[#6:26](-[#6:29]-[#8:30]-[#15:31](-[#8:34])(-[#8:33])=[#8:32])(-[#6:28])-[#6:27])\[#8:25])=[#8:23])=[#8:18])=[#8:12]):[#6:8](-[#6:9]):[#6:7]:[#6:5](-[#8:6]):[#6:4]:1>>[#6:1]-[#8:2]-[#6:3]1:[#6:10](-[#6:11](-[#16:13]-[#6:14]-[#6:15]-[#7:16]-[#6:17](-[#6:19]-[#6:20]-[#7:21]-[#6:22](-[#6@@:24](-[#6:26](-[#6:29]-[#8:30]-[#15:31](-[#8:33])(-[#8:34])=[#8:32])(-[#6:28])-[#6:27])\[#8:25])=[#8:23])=[#8:18])=[#8:12]):[#6:8](-[#6:9]):[#6:7](-I):[#6:5](-[#8:6]):[#6:4]:1
  evidence: Inference from genomic data and chemical structure; doi:10.1002/prot.22131

References: doi:10.1002/prot.22131